EC 1.3.2.4: flavocytochrome c (BRENDA)

Morris, C.J.; Black, A.C.; Pealing, S.L.; Manson, F.D.; Chapman, S.K.; Reid, G.A.; Gibson, D.M.; Ward, F.B. Purification and properties of a novel cytochrome flavocytochrome c from Shewanella putrefaciens (1994), Biochem. J., 302, 587-593.
Organisms: Shewanella putrefaciens, Shewanella putrefaciens NCMB 400
Protein: formerly Alteromonas putrefaciens [Shewanella putrefaciens, Shewanella putrefaciens NCMB 400]
Natural substrates and products: succinate + 2 ferricytochrome c -> fumarate + 2 ferrocytochrome c [Shewanella putrefaciens, Shewanella putrefaciens NCMB 400]
Substrates and products: fumarate + reduced methyl viologen -> succinate + oxidized methyl viologen [Shewanella putrefaciens, Shewanella putrefaciens NCMB 400]; the enzyme does not reduce nitrite, dimethylsulfoxide, trimethylamine N-oxide, or sulfite [Shewanella putrefaciens, Shewanella putrefaciens NCMB 400]; succinate + oxidized 2,6-dichlorophenolindophenol -> fumarate + reduced 2,6-dichlorophenolindophenol [Shewanella putrefaciens, Shewanella putrefaciens NCMB 400]
Cofactors: FAD (contains 1 mol of noncovalently bound FAD per mol of protein) [Shewanella putrefaciens]; heme c (contains 4 mol of heme c) [Shewanella putrefaciens]
Inhibitors (-): mesaconic acid (strong competitive inhibitor of fumarate reduction) [Shewanella putrefaciens]; not inhibited by acrylic acid, trans-aconitic acid, and trans-beta-hydromuconic acid [Shewanella putrefaciens]
Ki: 0.002 mM for mesaconic acid (at pH 7.4, temperature not specified in the publication) [Shewanella putrefaciens]
KM: 0.021 mM for fumarate (with reduced methyl viologen as cosubstrate, at pH 7.4, temperature not specified in the publication) [Shewanella putrefaciens]; 0.2 mM for succinate (with oxidized 2,6-dichlorophenolindophenol as cosubstrate, at pH 7.4, temperature not specified in the publication) [Shewanella putrefaciens]
kcat: 0.07 s-1 for succinate (with oxidized 2,6-dichlorophenolindophenol as cosubstrate, at pH 7.4, temperature not specified in the publication) [Shewanella putrefaciens]; 250 s-1 for fumarate (with reduced methyl viologen as cosubstrate, at pH 7.4, temperature not specified in the publication) [Shewanella putrefaciens]
Localisation: periplasm [Shewanella putrefaciens]
Subunits: x * 63800, calculated from amino acid sequence [Shewanella putrefaciens]
pH optimum: 7.4 [Shewanella putrefaciens]
pH range: 7-8 (high activity between pH 7.0 and 8.0) [Shewanella putrefaciens]
Purification: ammonium sulfate precipitation, DEAE-Sepharose column chromatography and hydroxyapatite column chromatography [Shewanella putrefaciens]
Names used: flavocytochrome c [Shewanella putrefaciens]